(3R)-3-methyl-D-ornithyl-N(6)-L-lysine + NAD(+) = L-pyrrolysine + NH4(+) + NADH + 2 H(+)
Rhea reaction RHEA:79083

Left side:
- (3R)-3-methyl-D-ornithyl-N(6)-L-lysine [N6-[(3R)-3-methyl-D-ornithyl]-L-lysine(2+)]: CHEBI:64643; formula C12H28N4O3, charge 2; SMILES C[C@H](CC[NH3+])[C@@H]([NH3+])C(=O)NCCCC[C@H]([NH3+])C(=O)[O-]
- NAD(+) [NAD(1−)]: CHEBI:57540; formula C21H26N7O14P2, charge -1; SMILES NC(=O)c1ccc[n+]([C@@H]2O[C@H](COP(=O)([O-])OP(=O)([O-])OC[C@H]3O[C@@H](n4cnc5c(N)ncnc54)[C@H](O)[C@@H]3O)[C@@H](O)[C@H]2O)c1
Right side:
- L-pyrrolysine [L-pyrrolysine zwitterion]: CHEBI:58499; formula C12H21N3O3, charge 0; SMILES C[C@@H]1CC=N[C@H]1C(=O)NCCCC[C@H]([NH3+])C(=O)[O-]
- NH4(+) [ammonium]: CHEBI:28938; formula H4N, charge 1; SMILES [NH4+]
- NADH [NADH(2−)]: CHEBI:57945; formula C21H27N7O14P2, charge -2; SMILES NC(=O)C1=CN([C@@H]2O[C@H](COP(=O)([O-])OP(=O)([O-])OC[C@H]3O[C@@H](n4cnc5c(N)ncnc54)[C@H](O)[C@@H]3O)[C@@H](O)[C@H]2O)C=CC1
- 2 x H(+) [hydron]: CHEBI:15378; formula H, charge 1; SMILES [H+]
Reaction SMILES (left to right): C[C@H](CC[NH3+])[C@@H]([NH3+])C(=O)NCCCC[C@H]([NH3+])C(=O)[O-].NC(=O)C1=CC=C[N+]([C@@H]2O[C@H](COP(=O)([O-])OP(=O)([O-])OC[C@H]3O[C@@H](N4C=NC5=C4N=CN=C5N)[C@H](O)[C@@H]3O)[C@@H](O)[C@H]2O)=C1>>C[C@@H]1CC=N[C@H]1C(=O)NCCCC[C@H]([NH3+])C(=O)[O-].[H][N+]([H])([H])[H].NC(=O)C1=CN([C@@H]2O[C@H](COP(=O)([O-])OP(=O)([O-])OC[C@H]3O[C@@H](N4C=NC5=C4N=CN=C5N)[C@H](O)[C@@H]3O)[C@@H](O)[C@H]2O)C=CC1.[H+].[H+]
Status: approved, chemically balanced.
Cross-references: MetaCyc RXN-13084

Enzymes curated in Swiss-Prot (2 proteins, 2 organisms):
- Methanosarcina barkeri (strain Fusaro / DSM 804): pylD, Pyrrolysine synthase (Q46E80; physiological direction left-to-right; experimental; PMID:24916332)
- Methanosarcina acetivorans (strain ATCC 35395 / DSM 2834 / JCM 12185 / C2A): pylD, Pyrrolysine synthase (Q8TUC1; physiological direction left-to-right; by similarity)

Literature: PMID:24916332
